Molecular mechanism of Phases 1 and 2 SHM, involving MMR and BER proteins
The Complex Interplay between DNA Injury and Repair in Enzymatically Induced Mutagenesis and DNA Damage in B Lymphocytes. Mahnoush Bahjat, et al. Int J Mol Sci. 2017 Sep;18(9):1876. PMC5618525, F7

Molecular mechanism of Phases 1 and 2 SHM, involving MMR and BER proteins. Processing of AID-instigated uracils (shown in red font color) determine the somatic hypermutation (SHM) spectrum (mutations are shown in blue font color). Replication over uracils result in C-to-T/G-to-A transition mutations (Phase 1a SHM). Uracil removal by uracil-DNA-glycosylase (UNG) followed by replication over the apurinic/apyrimidinic (AP) site (shown as red dash) by translesion synthesis (TLS) DNA polymerases such as REV1 result in transition or transversion mutations are C/G base pairs (bp) (Phase 1b SHM). Recognition of AID-instigated U:G mismatches by the mismatch repair (MMR) pathway components Mut S homolog 2 (MSH2) and MSH6 and recruitment of DNA exonuclease 1 (EXO1) lead to patch excision, and subsequent recruitment of DNA polymerase η (Polη), which is error-prone particularly at A and T bps, results in A/T mutations (Phase 2 SHM). AP sites can be cleaved by AP endonuclease 1/2 (APE1/2), the resulting nicks may serve as entry points for EXO1 and thereby stimulate Phase 2 mutations. Alternatively, DNA Polβ triggers faithful repair of AID-induced lesions.

Automatic matches of the figure's words to Homo sapiens gene names (unchecked): MSH6, MSH2, REV1, UNG, AGT
